IL-18: pathway-derived functional interactions
Reactome functional interaction network. Organism: Homo sapiens.

- IL-18 is functionally linked, without direction, to [same reaction] MAPK3.